TMEM127: pathway-derived functional interactions
Reactome functional interaction network. Organism: Homo sapiens.

TMEM127 is acted on by [expression control] SIX5.